Pathway figure: From metabolism to epigenetic remodeling
Paper: Role of diet in prostate cancer: the epigenetic link. D P Labbé, et al. Oncogene. 2015 Sep 3;34(36):4683-4691. PMC4476943, F1

Caption: From metabolism to epigenetic remodeling. (a) SIRT1 activity depends on the NAD+/NADH ratio modulated by glycolysis, while O-linked N-acetylglucosamine transferase uses GlcNAc produced by the hexosamine pathway. Pyruvate entering the tricarboxylic acid (TCA) cycle produces alpha-ketoglutarate, a critical cofactor for Jumonji domain-containing histone demethylase and TET. Acetyl-CoA is converted from the citrate generated by the TCA cycle and used as a donor by histone acetyltransferases. Finally, the increase in ATP/ADP ratio from the TCA cycle also inactivates AMPK. (b) SAM acts as a methyl donor for histone methyltransferases and TET and is obtained through the coordinate action of the folate and methionine cycles, termed one-carbon metabolism. αKG: Alpha-ketoglutarate; AMPK: 5′ AMP–activated protein kinase; ADP: adenosine diphosphate; ATP: adenosine triphosphate; B2: vitamin B2; B6: vitamin B6; B12: vitamin B12; DHF: dihydrofolate; DMG: dimethylglycine; DNMT: DNA methyltransferases; GlcNAc: N-acetylglucosamine; HAT: histone acetyltransferases; Hcy: homocystein; HMT: histone methyltransferases; JHDM: Jumonji domain-containing histone demethylase; OGT: O-linked N-acetylglucosamine transferase; me-THF: 5,10-methylenetetrahydrofolate; Met: methionine; mTHF: 5-methyltetrahydrofolate; NAD+: nicotinamide adenine dinucleotide (oxidized); NADH: nicotinamide adenine dinucleotide (reduced); SAH: S-adenosylhomocysteine; SAM: S-adenosylmethionine; SIRT1: sirtuin histone deacetylase 1; TCA: tricarboxylic acid; TET: ten eleven translocation; THF: tetrahydrofolate.
